Sulfamethizole
KEGG compound C08050

Properties
Formula: C9H10N4O2S2
Exact mass: 270.0245
Mol weight: 270.34

Comment
Same as: D00870

Cross-references
CAS: 144-82-1
PubChem: 10250
NIKKAJI: J4.419I
